CMP-3-deoxy-D-manno-octulosonate biosynthesis in Nitratidesulfovibrio vulgaris (strain DSM 19637 / Miyazaki F) (Desulfovibrio vulgaris)

Class: Nucleotide-sugar biosynthesis

Sub-pathway: CMP-3-deoxy-D-manno-octulosonate from 3-deoxy-D-manno-octulosonate and CTP
Step 1 of 1: 3-deoxy-manno-octulosonate cytidylyltransferase, gene kdsB (DvMF_2371), UniProt B8DIL4, EC 2.7.7.38
  3-deoxy-alpha-D-manno-oct-2-ulosonate + CTP = CMP-3-deoxy-beta-D-manno-octulosonate + diphosphate [RHEA:23448]
  Location: Cytoplasm
  Function: Activates KDO (a required 8-carbon sugar) for incorporation into bacterial lipopolysaccharide in Gram-negative bacteria.
  Evidence for the pathway: by sequence model
